Curated chemical-gene interactions, Comparative Toxicogenomics Database
Organism: Homo sapiens

Interactions in context:
- NOS2 protein affects the susceptibility to the compound (PMID 17039774)

Compound: 5-aziridinyl-3-hydroxyl-1-methylindole-4,7-dione (MeSH C526423)
